MAGEA9 (Homo sapiens): relations recorded in Comparative Toxicogenomics Database

MAGEA9 is affected by 17beta-estradiol [PMID 11179685]; 2,3,7,8-tetrachlorodibenzodioxine [PMID 11179685]; 3,3'-diindolylmethane [PMID 11179685]; 4-phenylbutyric acid [PMID 17290406]; 5-aza-2'-deoxycytidine [PMID 17290406, 18240144, 21856257]; Cuprizon [PMID 34122009]; Resveratrol [PMID 23557933]; benzatropine [PMID 34122009]; entinostat [PMID 17290406]; paracetamol [PMID 26690555]; valproic acid [PMID 29154799].